Caption: Proposed model for MOA of SC-62-1 in induction of cancer cell death. SC-62-1’s anticancer activity is via production of quinone methide which alkylates many target proteins. Its downstream effect includes induction of proteasomal degradation of MDM4 protein and lysosomal degradation of FTH1 and significant alteration of the pathways including RNA metabolism, carbon metabolism, mitochondrial function, protein translation and protein degradation. Collectively, induction of changes in these pathways by SC-62-1 creates overwhelming cellular stress that cannot be resolved, thus leading to p53-independent cell death
Paper: Anticancer Quinolinol Small Molecules Target Multiple Pathways to Promote Cell Death and Eliminate Melanoma Cells Resistant to BRAF Inhibitors. Xinjiang Wang, et al. Molecules. 2025 Jul;30(13). PMC12251381, F6
Pathway figure: MOA of SC-62-1 in induction of cancer cell death
